MetaCyc pathway class: L-asparagine Biosynthesis

ModelSEED biochemistry holds 7 reactions in this class.

Broader classes: Proteinogenic Amino Acid Biosynthesis; Amino Acid Biosynthesis

Pathways whose reactions all fall in this class (6):
- cyanide degradation (1 reactions)
- cyanide detoxification I (3 reactions)
- L-asparagine biosynthesis I (1 reactions)
- L-asparagine biosynthesis II (1 reactions)
- L-asparagine biosynthesis III (tRNA-dependent) (2 reactions)
- superpathway of L-asparagine biosynthesis (2 reactions)